Lipt2 (MGI:MGI:1914414)
GO-CAM causal activity model. Organism: Mus musculus.

Annotated activities:
- Lipt2 has protein binding; input Bmyc [physical interaction: PMID 11591653]
Other statements:
- Lipt2 (located in mitochondrion) [high throughput direct assay: PMID 18614015]